Mammalian Hippo pathway and cancer
Quit your YAPing: a new target for cancer therapy. Ben Z. Stanger. Genes Dev. 2012 Jun 15;26(12):1263-1267. PMC3387654, Figure 1

The mammalian Hippo pathway and cancer. A simplified view of the mammalian Hippo pathway reveals two sets of core kinases—Mst1/2 and Lats1/2—whose activity is modulated by the NF2/Merlin tumor suppressor, members of the Ras association domain family (RASSF), WW45/Sav1, and Mob1. When the pathway is “active,” phosphorylation of the YAP or TAZ transcriptional coactivators by Lats1/2 results in degradation and/or cytoplasmic sequestration, while pathway “inactivation” allows unphosphorylated YAP/TAZ to enter the nucleus and bind one of four TEAD family members, resulting in context-dependent transcriptional output. In a variety of human (uppercase) and mouse (lowercase) cancers, upstream components of the pathway are down-regulated through frank deletion (NF2) or epigenetic mechanisms (decreased expression shown in blue). YAP, TAZ, and TEAD are up-regulated in a variety of human tumors (increased expression shown in red) by mechanisms that include gene amplification and silencing of upstream components of the pathway. The porphyrin molecule verteporfin (VP) disrupts the formation of the YAP–TEAD complex by binding to YAP and changing its conformation, thereby blocking the transcription of downstream targets.

Automatic matches of the figure's words to Homo sapiens gene names (unchecked): NF2, MST1, LATS1, LATS2
